Organism: Homo sapiens

Regulation collected from pathway and interaction resources:
AR (Androgen receptor) regulates transcription of [this gene product] [HTRIdb; PMID 20610535]

Intercellular roles and location: intracellular

Target: ZNF189
Identifier: O75820
Protein name: Zinc finger protein 189